nreC regulon
Staphylococcus aureus subsp. aureus USA300_TCH1516, Abasy Atlas

Regulator gene: USA300HOU_2373

Targets (15):
- Sauraur_010100015817, ferritin
- Sauraur_010100012903, nitrate reductase delta subunit
- Sauraur_010100012873, nitrite reductase (NAD(P)H) large subunit
- Sauraur_010100012908, nitrate reductase gamma subunit
- Sauraur_010100012893, nitrate reductase alpha subunit
- Sauraur_010100012898, nitrate reductase beta subunit
- USA300HOU_0162, bifunctional acetaldehyde-CoA/alcohol dehydrogenase
- USA300HOU_1891, ferritin
- USA300HOU_2378, nitrate reductase beta subunit
- USA300HOU_2382, nitrite reductase (NAD(P)H) large subunit
- USA300HOU_2383, transcriptional regulator NirR
- USA300HOU_2379, nitrate reductase alpha subunit
- USA300HOU_2635, arginine deiminase
- USA300HOU_2377, nitrate reductase delta subunit
- USA300HOU_2376, nitrate reductase gamma subunit
